Focal adhesion kinase 1 (PTK2, UniProt Q05397)

Organism: Homo sapiens
EC: 2.7.10.2

Function:
Non-receptor protein-tyrosine kinase implicated in signaling pathways involved in cell motility, proliferation and apoptosis. Activated by tyrosine-phosphorylation in response to either integrin clustering induced by cell adhesion or antibody cross-linking, or via G-protein coupled receptor (GPCR) occupancy by ligands such as bombesin or lysophosphatidic acid, or via LDL receptor occupancy. Plays a potential role in oncogenic transformations resulting in increased kinase activity

Regulation:
Integrin activates (+) Focal adhesion kinase 1
Focal adhesion kinase 1 activates (+) Proto-oncogene tyrosine-protein kinase Src
Focal adhesion kinase 1 activates (+) Paxillin